Cucurbitacin S
KEGG compound C08806

Properties:
Formula: C30H42O6
Exact mass: 498.2981
Mol weight: 498.65

Classification:
Lipids > ST  Sterol lipids > ST01 Sterols > ST0101 Cholesterol and derivatives
Phytochemical compounds > Terpenoids > Triterpenoids (C30) > Cucurbitanes

Cross-references:
CAS: 60137-06-6
PubChem: 10999
ChEBI: 3953
LIPIDMAPS: LMST01010116
KNApSAcK: C00003694
NIKKAJI: J18.056D
